Phosphate-binding protein pstS (pstS, b3728, UniProt P0AG82); also called PBP

Organism: Escherichia coli K-12 MG1655
Location: Periplasm
General function: Involved in phosphate ion binding
Specific function: Part of the ABC transporter complex pstSACB involved in phosphate import

Metabolites
Adenosine triphosphate; ADP; Hydrogen ion; Phosphate; Water

Gene Ontology
Function: anion transmembrane transporter activity; inorganic anion transmembrane transporter activity; inorganic phosphate transmembrane transporter activity; ion transmembrane transporter activity; phosphate transmembrane transporter activity; substrate-specific transmembrane transporter activity; transmembrane transporter activity; transporter activity
Process: anion transport; establishment of localization; inorganic anion transport; ion transport; phosphate transport; transport

References
PMID 9278503, PMID 7686882, PMID 16738553, PMID 9671506, PMID 9298646, PMID 2215649, PMID 6365894, PMID 6321434, PMID 9228942